L-leucine biosynthesis in Thermotoga sp. (strain RQ2)

Class: Amino-acid biosynthesis

Sub-pathway: L-leucine from 3-methyl-2-oxobutanoate
Step 1 of 4: 2-isopropylmalate synthase, gene leuA (TRQ2_0384), UniProt B1L8U2, EC 2.3.3.13
  3-methyl-2-oxobutanoate + acetyl-CoA + H2O = (2S)-2-isopropylmalate + CoA + H(+) [RHEA:21524]
  Cofactors: Mn(2+)
  Location: Cytoplasm
  Function: Catalyzes the condensation of the acetyl group of acetyl-CoA with 3-methyl-2-oxobutanoate (2-ketoisovalerate) to form 3-carboxy-3-hydroxy-4-methylpentanoate (2-isopropylmalate).
  Evidence for the pathway: by sequence model
